Organism: Streptococcus pneumoniae (strain Hungary19A-6)

Sub-pathway: glycine from L-serine
Step 1 of 1: Serine hydroxymethyltransferase, gene glyA (SPH_1127), UniProt B1IBI3, EC 2.1.2.1
  (6R)-5,10-methylene-5,6,7,8-tetrahydrofolate + glycine + H2O = (6S)-5,6,7,8-tetrahydrofolate + L-serine [RHEA:15481]
  Cofactors: pyridoxal 5'-phosphate
  Location: Cytoplasm
  Evidence for the pathway: by sequence model

Pathway: glycine biosynthesis (amino-acid biosynthesis) in Streptococcus pneumoniae (strain Hungary19A-6).
